Relations of Homo sapiens SLITRK1 in PhosphoSitePlus, through Pathway Commons

SLITRK1 has its phosphorylation controlled by CSNK2A1 [PMID 19640509].